Target: NATD1
Organism: Homo sapiens
Identifier: Q8N6N6
Protein name: Protein NATD1

Regulation collected from pathway and interaction resources:
Binding partners, no direction known: ADAMTSL4 [HuRI, IntAct; PMID 25416956, 32296183]; NIF3L1 [HuRI, IntAct; PMID 25416956, 32296183]

Intercellular roles and location: intracellular